SynGO synapse annotation of Kctd8
GO-CAM causal activity model. Organism: Mus musculus.
Rationale: - K+-channel tetramerization domain-containing proteins (KCTDs) are auxiliary GABAB receptor (GBR) subunits. - Experiments were performed at the synaptic connection from medial habenula (MHb) to interpeduncular nucleus (IPN). -Using pre-embedding immunogold labelling, imaged with TEM, KCTD8 showed some localization at the active zone membrane whereas the majority was localized at the presynaptic plasma membrane at more than 50nm from active zone (Fig. 3c). - Absence of KCTD12b leads to an increased presence of KCTD8 at active zone (Fig. 7). Experimental description: Wild-type C57BL/6J mice(Jax, Bar Harbor, ME; #000664) purchased from Jackson Laboratory. BTB/POZ domain-containing protein KCTD8. Antibody: rabbit anti-KCTD8 (1 ug/ul, Bettler lab, Univ. Basel)

Annotated activities:
1. activity of Kctd8 [electron microscopy, immunodetection assay: PMID 33913808]
   occurs in: presynaptic membrane [PMID 33913808]

Gene products: Kctd8